Reaction: sinapoyl-CoA:2-hydroxymalonate O-(hydroxycinnamoyl)transferase
KEGG reaction R03965

Equation
Sinapoyl-CoA + Hydroxymalonate <=> CoA + Sinapoyltartronate

Compounds
* CoA (C00010, C21H36N7O16P3S)
* Sinapoyl-CoA (C00411, C32H46N7O20P3S)
* Hydroxymalonate (C02287, C3H4O5)
* Sinapoyltartronate (C02750, C14H14O9)

Substrate-product pairs
* CoA / Sinapoyl-CoA (RC00004)
* Hydroxymalonate / Sinapoyltartronate (RC00037)

Enzymes
* tartronate O-hydroxycinnamoyltransferase (EC 2.3.1.106)

Cross-references
* RHEA: 10955
